MNXR131588: stearoyl-CoA 9-desaturase

Reaction: 2 NADH + octadecanoyl-CoA + O2 = (9Z)-octadecenoyl-CoA + 2 NAD(+) + 2 H2O
Not balanced or not checked.
EC numbers: 1.14.19.1 (stearoyl-CoA 9-desaturase)

The same reaction in each source database:
- SABIO-RK 12910: 2 NADH + 2 H+ + O2 + Stearoyl-CoA = 2 NAD+ + 2 H2O + Oleoyl-CoA
